EC 3.4.22.B61: cathepsin L5 (BRENDA)
Reaction: cathepsin L5 does not exhibit substantial catalytic activity against substrates containing proline in the P2 position (thereby distinguished from Fasciola cathepsin L1, L2 and L3)
Class: Hydrolases > Acting on peptide bonds (peptidases) > Cysteine endopeptidases
Synonyms: Cat L5, cathepsin L5, CatL5, FhCatL5

Protein in Fasciola hepatica: studied in [Smooker 2001, Jayaraj 2009]; Q9NB30 [Smooker 2000, Norbury 2011, Norbury 2012]; A0A2H4PKA2 (procathepsin L5) [Martinez-Sernandez 2018]
Substrates and products in Fasciola hepatica: benzyloxycarbonyl-Phe-Arg-7-amido-4-methylcoumarin + H2O -> benzyloxycarbonyl-Phe-Arg + 7-amino-4-methylcoumarin [Smooker 2000]; cathepsin L5 does not exhibit substantial catalytic activity against substrates containing proline in the P2 position [Smooker 2000]; tosyl-Gly-Phe-Arg-7-amido-4-methylcoumarin + H2O -> tosyl-Gly-Phe-Arg + 7-amino-4-methylcoumarin [Smooker 2000]; tosyl-Gly-Pro-Arg-7-amido-4-methylcoumarin + H2O -> tosyl-Gly-Pro-Arg + 7-amino-4-methylcoumarin [Smooker 2000, Norbury 2012]; Albumin + H2O -> ? (weak substrate) [Norbury 2011]; benzyloxycarbonyl-L-Phe-L-Arg-7-amido-4-methylcoumarin + H2O -> benzyloxycarbonyl-L-Phe-L-Arg + 7-amino-4-methylcoumarin (CatL5 has a clear preference for benzyloxycarbonyl-L-Phe-L-Arg-7-amido-4-methylcoumarin over tosyl-Gly-L-Pro-L-Arg-7-amido-4-methylcoumarin) [Norbury 2011]; casein + H2O -> ? [Norbury 2011]; Hemoglobin + H2O -> ? (cathepsin l5 hydrolyzes hemoglobin only at pH 5.5) [Norbury 2011]; Immunoglobulin + H2O -> ? [Norbury 2011]; no activity with PFR-7-amido-4-methylcoumarin, Boc-DPR-7-amido-4-methylcoumarin, Boc-AGPR-7-amido-4-methylcoumarin, Boc-VPR-7-amido-4-methylcoumarin, D-Val-Leu-Arg-7-amido-4-methylcoumarin, Boc-VLK-7-amido-4-methylcoumarin, and benzoyl-FVR-7-amido-4-methylcoumarin [Norbury 2011]; tosyl-Gly-L-Pro-L-Arg-7-amido-4-methylcoumarin + H2O -> tosyl-Gly-L-Pro-L-Arg + 7-amino-4-methylcoumarin (weak substrate) [Norbury 2011]; type 1 collagen + H2O -> ? (efficient cleavage of type 1 collagen by CatL5 is limited to the beta-and gamma-chains) [Norbury 2011]; type 4 collagen + H2O -> ? [Norbury 2011]; Z-Phe-Arg-7-amido-4-methylcoumarin + H2O preferred substrate; products: Z-Phe-Arg + 7-amino-4-methylcoumarin [Norbury 2012]
Inhibitors (-) in Fasciola hepatica: E-64 [Norbury 2012]
KM in Fasciola hepatica: 0.0059 mM for benzyloxycarbonyl-Phe-Arg-7-amido-4-methylcoumarin (FhCatL5-L69Y) [Smooker 2000]; 0.017 mM for benzyloxycarbonyl-Phe-Arg-7-amido-4-methylcoumarin (FhCatL5) [Smooker 2000]; 0.0195 mM for tosyl-Gly-Pro-Arg-7-amido-4-methylcoumarin (FhCatL5-L69Y) [Smooker 2000]; 0.0286 mM for tosyl-Gly-Pro-Arg-7-amido-4-methylcoumarin (FhCatL5) [Smooker 2000]; 0.0318 mM for tosyl-Gly-Phe-Arg-7-amido-4-methylcoumarin (FhCatL5-L69Y) [Smooker 2000]; 0.0472 mM for tosyl-Gly-Phe-Arg-7-amido-4-methylcoumarin (FhCatL5) [Smooker 2000]; 0.02481 mM for benzyloxycarbonyl-L-Phe-L-Arg-7-amido-4-methylcoumarin (wild type enzyme, at pH 5.5 and 37°C) [Norbury 2011]; 0.05392 mM for tosyl-Gly-L-Pro-L-Arg-7-amido-4-methylcoumarin (wild type enzyme, at pH 5.5 and 37°C) [Norbury 2011]; 0.0786 mM for tosyl-Gly-L-Pro-L-Arg-7-amido-4-methylcoumarin (mutant enzyme L69W, at pH 5.5 and 37°C) [Norbury 2011]; 0.1373 mM for benzyloxycarbonyl-L-Phe-L-Arg-7-amido-4-methylcoumarin (mutant enzyme L69W, at pH 5.5 and 37°C) [Norbury 2011]
kcat in Fasciola hepatica: 3.7 s-1 for tosyl-Gly-Pro-Arg-7-amido-4-methylcoumarin (FhCatL5) [Smooker 2000]; 32.9 s-1 for tosyl-Gly-Pro-Arg-7-amido-4-methylcoumarin (FhCatL5-L69Y) [Smooker 2000]; 582 s-1 for tosyl-Gly-Phe-Arg-7-amido-4-methylcoumarin (FhCatL5) [Smooker 2000]; 1387 s-1 for benzyloxycarbonyl-Phe-Arg-7-amido-4-methylcoumarin (FhCatL5) [Smooker 2000]; 2145 s-1 for benzyloxycarbonyl-Phe-Arg-7-amido-4-methylcoumarin (FhCatL5-L69Y) [Smooker 2000]; 2493 s-1 for tosyl-Gly-Phe-Arg-7-amido-4-methylcoumarin (FhCatL5-L69Y) [Smooker 2000]; 0.84 s-1 for tosyl-Gly-L-Pro-L-Arg-7-amido-4-methylcoumarin (wild type enzyme, at pH 5.5 and 37°C) [Norbury 2011]; 1.34 s-1 for tosyl-Gly-L-Pro-L-Arg-7-amido-4-methylcoumarin (mutant enzyme L69W, at pH 5.5 and 37°C) [Norbury 2011]; 11.05 s-1 for benzyloxycarbonyl-L-Phe-L-Arg-7-amido-4-methylcoumarin (mutant enzyme L69W, at pH 5.5 and 37°C) [Norbury 2011]; 17.89 s-1 for benzyloxycarbonyl-L-Phe-L-Arg-7-amido-4-methylcoumarin (wild type enzyme, at pH 5.5 and 37°C) [Norbury 2011]
kcat/KM in Fasciola hepatica: 15.5 mM-1 s-1 for tosyl-Gly-L-Pro-L-Arg-7-amido-4-methylcoumarin (wild type enzyme, at pH 5.5 and 37°C) [Norbury 2011]; 17 mM-1 s-1 for tosyl-Gly-L-Pro-L-Arg-7-amido-4-methylcoumarin (mutant enzyme L69W, at pH 5.5 and 37°C) [Norbury 2011]; 80.5 mM-1 s-1 for benzyloxycarbonyl-L-Phe-L-Arg-7-amido-4-methylcoumarin (mutant enzyme L69W, at pH 5.5 and 37°C) [Norbury 2011]; 721 mM-1 s-1 for benzyloxycarbonyl-L-Phe-L-Arg-7-amido-4-methylcoumarin (wild type enzyme, at pH 5.5 and 37°C) [Norbury 2011]
Function in Fasciola hepatica: evolution (adult flukes produce three different clades of cathepsin Ls: FhCL1, FhCL2, and FhCL5) [Martinez-Sernandez 2018]
Source tissue in Fasciola hepatica: adult [Jayaraj 2009]
Post-translational modification in Fasciola hepatica: proteolytic modification (38000 Da proenzyme, 26000 Da mature enzyme) [Smooker 2000]
Variants in Fasciola hepatica: L69Y (substantial increase in the ability to accommodate substrates with a proline residue in the P2) [Smooker 2000]; L69W (the mutation results in an increased preference for substrates containing proline at P2. The mutant shows increased Km values for benzyloxycarbonyl-L-Phe-L-Arg-7-amido-4-methylcoumarin and tosyl-Gly-L-Pro-L-Arg-7-amido-4-methylcoumarin compared to the wild type enzyme, but show increased catalytic efficiency for tosyl-Gly-L-Pro-L-Arg-7-amido-4-methylcoumarin) [Norbury 2011]; L69C the mutation results in low overall activity [Norbury 2012]; L69F the mutant shows a 2-3fold increase in the ability to cleave substrates with P2 proline [Norbury 2012]; L69S the mutation results in low overall activity [Norbury 2012]; L69Y the mutant shows a 2-3fold increase in the ability to cleave substrates with P2 proline [Norbury 2012]
Subunits in Fasciola hepatica: x * 26000, mature enzyme, SDS-PAGE [Smooker 2000]; x * 38000, proenzyme, SDS-PAGE [Norbury 2011]
Molecular weight in Fasciola hepatica: 26000 Da (x * 26000, mature enzyme, SDS-PAGE) [Smooker 2000]; 38000 Da (x * 38000, proenzyme, SDS-PAGE) [Norbury 2011]
pH optimum in Fasciola hepatica: 7 [Norbury 2011]; 7.4 (assay at) [Martinez-Sernandez 2018]
Temperature optimum in Fasciola hepatica: 37 °C (assay at) [Martinez-Sernandez 2018]
pH stability in Fasciola hepatica: 7.5 (wild type CatL5 and mutant CatL5 L69W retain more than 90% activity after 4 h incubation at pH 7.5 and about 40% activity after incubation for 24 h) [Norbury 2011]
Cloning in Fasciola hepatica: cathepsin L5 is expressed in COS 7 cells, it induces a humoral response when delivered as secretory constructs in mice [Smooker 2001]; expression in Saccharomyces cerevisiae [Smooker 2000]; expression in yeast [Jayaraj 2009]; expression of pro-form in yeast [Jayaraj 2009]; expressed in Saccharomyces cerevisiae [Norbury 2011]; expressed in yeast [Norbury 2012]; gene FhpCL5, DNA and amino acid sequence determination and analysis, sequence comparisons of rFhpCLs, recombinant expression of His-tagged enzyme in Escherichia coli [Martinez-Sernandez 2018]
Purification in Fasciola hepatica: nickel-chelating Sepharose column chromatography and Mono S column chromatography [Norbury 2011]; nickel chelating column chromatography and Mono S column chromatography [Norbury 2012]; recombinant solubilized and refolded His-tagged enzyme from Escherichia coli by nickel affinity chromatography [Martinez-Sernandez 2018]
Renaturation in Fasciola hepatica: recombinant His-tagged enzyme from Escherichia coli inclusion bodies, solubilization by 8 M urea, followed by dilution, dialysis, and ultrafiltration [Martinez-Sernandez 2018]
Application in Fasciola hepatica: agriculture (vaccination of rats with recombinant zymogen and subsequent challenge with Fasciola hepatica metercercariae. Vaccination results in significantly smaller and fewer flukes than in controls. Maximal protection of 83% is seen in the group vaccinated with cathepsin B and cathepsin L5 in combinantion) [Jayaraj 2009]; medicine (cathepsin L5, cathepsin L1g and cathepsin B are expressed in yeast from cDNA clones isolated from adult, metacercariae and newly excysted juvenile flukes respectively. Each is used solely or in combination to vaccinate rats that are subsequently challenged with Fasciola hepatica metercercariae. Each protein induces an immune response, and all groups vaccinated with recombinant protein yield significantly fewer and smaller flukes than the control group. Maximal protection of 83% is seen in the group vaccinated with cathepsin B and cathepsin L5 in combination) [Jayaraj 2009]; diagnostics (analysis of the diagnostic values of the three different clades of cathepsin Ls, FhCL1, FhCL2, and FhCL5, from adult flukes in an ELISA, test of sera from sheep and cattle naturally infected with Fasciola hepatica, of cross-reactive antibodies, overview. For sheep sera, the sensitivity is 100% for the three rFhpCLs, while for cattle sera, the highest sensitivity is obtained using rFhpCL2 (97%), being equal for both rFhpCL1 and rFhpCL5 (87.9%), after adjusting cut-offs for maximum specificity) [Martinez-Sernandez 2018]
Names used in Fasciola hepatica: cathepsin L5 [Smooker 2001, Smooker 2000, Jayaraj 2009]; FhCatL5 [Smooker 2001, Smooker 2000]; Cat L5 [Jayaraj 2009]; CatL5 [Norbury 2011, Norbury 2012]; FhpCL5 [Martinez-Sernandez 2018]
KM (mM) in Fasciola hepatica: 0.01272 Z-Phe-Arg-7-amido-4-methylcoumarin mutant enzyme L69S, at pH 5.5 and 37°C [Norbury 2012]; 0.01372 Z-Phe-Arg-7-amido-4-methylcoumarin mutant enzyme L69C, at pH 5.5 and 37°C [Norbury 2012]; 0.01911 Z-Phe-Arg-7-amido-4-methylcoumarin mutant enzyme L69F, at pH 5.5 and 37°C [Norbury 2012]; 0.02481 Z-Phe-Arg-7-amido-4-methylcoumarin wild type enzyme, at pH 5.5 and 37°C [Norbury 2012]; 0.03287 Z-Phe-Arg-7-amido-4-methylcoumarin mutant enzyme L69Y, at pH 5.5 and 37°C [Norbury 2012]; 0.05193 tosyl-Gly-Pro-Arg-7-amido-4-methylcoumarin mutant enzyme L69Y, at pH 5.5 and 37°C [Norbury 2012]; 0.06346 tosyl-Gly-Pro-Arg-7-amido-4-methylcoumarin mutant enzyme L69Y, at pH 5.5 and 37°C [Norbury 2012]; 0.07674 tosyl-Gly-Pro-Arg-7-amido-4-methylcoumarin mutant enzyme L69C, at pH 5.5 and 37°C [Norbury 2012]; 0.1269 tosyl-Gly-Pro-Arg-7-amido-4-methylcoumarin mutant enzyme L69S, at pH 5.5 and 37°C [Norbury 2012]; 5392 tosyl-Gly-Pro-Arg-7-amido-4-methylcoumarin wild type enzyme, at pH 5.5 and 37°C [Norbury 2012]
kcat (1/s) in Fasciola hepatica: 0.19 tosyl-Gly-Pro-Arg-7-amido-4-methylcoumarin mutant enzyme L69C, at pH 5.5 and 37°C [Norbury 2012]; 0.27 tosyl-Gly-Pro-Arg-7-amido-4-methylcoumarin mutant enzyme L69S, at pH 5.5 and 37°C [Norbury 2012]; 0.84 tosyl-Gly-Pro-Arg-7-amido-4-methylcoumarin wild type enzyme, at pH 5.5 and 37°C [Norbury 2012]; 1.73 Z-Phe-Arg-7-amido-4-methylcoumarin mutant enzyme L69S, at pH 5.5 and 37°C [Norbury 2012]; 1.78 tosyl-Gly-Pro-Arg-7-amido-4-methylcoumarin mutant enzyme L69Y, at pH 5.5 and 37°C [Norbury 2012]; 1.92 Z-Phe-Arg-7-amido-4-methylcoumarin mutant enzyme L69C, at pH 5.5 and 37°C [Norbury 2012]; 2.54 tosyl-Gly-Pro-Arg-7-amido-4-methylcoumarin mutant enzyme L69Y, at pH 5.5 and 37°C [Norbury 2012]; 17.89 Z-Phe-Arg-7-amido-4-methylcoumarin wild type enzyme, at pH 5.5 and 37°C [Norbury 2012]; 17.93 Z-Phe-Arg-7-amido-4-methylcoumarin mutant enzyme L69F, at pH 5.5 and 37°C [Norbury 2012]; 21.52 Z-Phe-Arg-7-amido-4-methylcoumarin mutant enzyme L69Y, at pH 5.5 and 37°C [Norbury 2012]
kcat/KM (1/mM/s) in Fasciola hepatica: 2.1 tosyl-Gly-Pro-Arg-7-amido-4-methylcoumarin mutant enzyme L69S, at pH 5.5 and 37°C [Norbury 2012]; 2.5 tosyl-Gly-Pro-Arg-7-amido-4-methylcoumarin mutant enzyme L69C, at pH 5.5 and 37°C [Norbury 2012]; 15.5 tosyl-Gly-Pro-Arg-7-amido-4-methylcoumarin wild type enzyme, at pH 5.5 and 37°C [Norbury 2012]; 34.4 tosyl-Gly-Pro-Arg-7-amido-4-methylcoumarin mutant enzyme L69Y, at pH 5.5 and 37°C [Norbury 2012]; 40 tosyl-Gly-Pro-Arg-7-amido-4-methylcoumarin mutant enzyme L69Y, at pH 5.5 and 37°C [Norbury 2012]; 136 Z-Phe-Arg-7-amido-4-methylcoumarin mutant enzyme L69S, at pH 5.5 and 37°C [Norbury 2012]; 140 Z-Phe-Arg-7-amido-4-methylcoumarin mutant enzyme L69C, at pH 5.5 and 37°C [Norbury 2012]; 655 Z-Phe-Arg-7-amido-4-methylcoumarin mutant enzyme L69Y, at pH 5.5 and 37°C [Norbury 2012]; 721 Z-Phe-Arg-7-amido-4-methylcoumarin wild type enzyme, at pH 5.5 and 37°C [Norbury 2012]; 938 Z-Phe-Arg-7-amido-4-methylcoumarin mutant enzyme L69F, at pH 5.5 and 37°C [Norbury 2012]

Protein in Fasciola gigantica: studied in [Raadsma 2008]
Application in Fasciola gigantica: medicine cathepsin L5 antibody titre correlates well with actual Fasciola worm burdens [Raadsma 2008]

References:
[Smooker 2001] Smooker, P.M.; Kennedy, N.J.; Steeper, K.R.; Christopoulos, H.; Spithill, T.W. Fasciola: kinetics and quality of humoral responses to fatty acid binding protein and cathepsin L following delivery as DNA vaccines in mice (2001), Exp. Parasitol., 97, 154-160.
[Smooker 2000] Smooker, P.M.; Whisstock, J.C.; Irving, J.A. Siyaguna, S.; Spithill, T.W.: Pike, R.N.: A single amino acid substitution affects substrate specificity in cysteine proteinases from Fasciola hepatica (2000), Protein Sci., 9, 2567-2572.
[Raadsma 2008] Raadsma, H.W.; Kingsford, N.M.; Suharyanta; Spithill, T.W.; Piedrafita, D. Host responses during experimental infection with Fasciola gigantica and Fasciola hepatica in Merino sheep II. Development of a predictive index for Fasciola gigantica worm burden (2008), Vet. Parasitol., 154, 250-261.
[Jayaraj 2009] Jayaraj, R.; Piedrafita, D.; Dynon, K.; Grams, R.; Spithill, T.W.; Smooker, P.M. Vaccination against fasciolosis by a multivalent vaccine of stage-specific antigens (2009), Vet. Parasitol., 160, 230-236.
[Norbury 2011] Norbury, L.J.; Beckham, S.; Pike, R.N.; Grams, R.; Spithill, T.W.; Fecondo, J.V.; Smooker, P.M. Adult and juvenile Fasciola cathepsin L proteases: different enzymes for different roles (2011), Biochimie, 93, 604-611.
[Norbury 2012] Norbury, L.J.; Hung, A.; Beckham, S.; Pike, R.N.; Spithill, T.W.; Craik, C.S.; Choe, Y.; Fecondo, J.V.; Smooker, P.M. Analysis of Fasciola cathepsin L5 by S2 subsite substitutions and determination of the P1-P4 specificity reveals an unusual preference (2012), Biochimie, 94, 1119-1127.
[Martinez-Sernandez 2018] Martinez-Sernandez, V.; Perteguer, M.J.; Hernandez-Gonzalez, A.; Mezo, M.; Gonzalez-Warleta, M.; Orbegozo-Medina, R.A.; Romaris, F.; Paniagua, E.; Garate, T.; Ubeira, F.M. Comparison of recombinant cathepsins L1, L2, and L5 as ELISA targets for serodiagnosis of bovine and ovine fascioliasis (2018), Parasitol. Res., 117, 1521-1534 .